(+)-camphor degradation

11 reactions in ModelSEED biochemistry, ordered through shared intermediates.

1. d-camphor monooxygenase (rxn20737): O2 + 2 H+ + D-Camphor + Reduced-Putidaredoxins <=> H2O + (+)-exo-5-Hydroxycamphor + Oxidized-Putidaredoxins. EC 1.14.15.1
2. 5-exo-hydroxycamphor dehydrogenase (rxn20738): NAD + (+)-exo-5-Hydroxycamphor <=> NADH + H+ + 2,5-Diketocamphane. EC 1.1.1.-, 1.1.1.1, 1.1.1.327; dG'0 2.2 +/- 0.4 kcal/mol (eQuilibrator)
3. R543-RXN.c (rxn20739): NADH + O2 + H+ + 2,5-Diketocamphane => H2O + NAD + 5-Oxo-1,2-campholide. EC 1.14.13.-, 1.14.13.162
4. R544-RXN.c (rxn20740): 5-Oxo-1,2-campholide => H+ + 2-Oxo-delta3-4,5,5-trimethylcyclopentenylacetate
5. (4,5,5-trimethyl-2-oxocyclopent-3-enyl)acetyl-CoA synthase (rxn20741): ATP + CoA + 2-Oxo-delta3-4,5,5-trimethylcyclopentenylacetate <=> PPi + AMP + 2-Oxo-delta3-4,5,5-trimethylcyclopentenylacetyl-CoA. EC 6.2.1.-, 6.2.1.38; dG'0 -2.8 +/- 0.4 kcal/mol (eQuilibrator)
6. (2,2,3-trimethyl-5-oxocyclopent-3-enyl)acetyl-CoA 1,5-monooxygenase (rxn20742): NADPH + O2 + H+ + 2-Oxo-delta3-4,5,5-trimethylcyclopentenylacetyl-CoA => H2O + NADP + 5-hydroxy-3,4,4-trimethyl-delta2-pimelyl-CoA-delta-lactone. EC 1.14.13.-, 1.14.13.160
7. R547-RXN.c (rxn20743): H+ + delta2,5-3,4,4-trimethylpimelyl-CoA => 5-hydroxy-3,4,4-trimethyl-delta2-pimelyl-CoA-delta-lactone
8. RXN-13045.c (rxn23344): H2O + 3 CoA + delta2,5-3,4,4-trimethylpimelyl-CoA <=> 3 Acetyl-CoA + H+ + Isobutyryl-CoA
9. unnamed reaction (rxn40489): O2 + 2 H+ + D-Camphor + 2 Reduced-Putidaredoxins <=> H2O + (+)-exo-5-Hydroxycamphor + 2 Oxidized-Putidaredoxins. EC 1.14.15.1
10. unnamed reaction (rxn46544): H2O + 3 CoA + H+ + Acceptor + delta2,5-3,4,4-trimethylpimelyl-CoA <=> 3 Acetyl-CoA + Isobutyryl-CoA + Donor-H2
11. unnamed reaction (rxn43043): O2 + FMNH2 + 2,5-Diketocamphane => H2O + FMN + 5-Oxo-1,2-campholide. EC 1.14.14.108

Classes: Camphor Degradation; Terpenoid Degradation; Secondary Metabolite Degradation; Degradation/Utilization/Assimilation